Relations of Homo sapiens ALPG in HumanCyc, through Pathway Commons
Pathway Commons derived these pairs by rule from the database's reactions. Any PMIDs belong to those reactions, and may not test the pair.

ALPG catalyses a step that precedes the step catalysed by SULT1C3; SULT1E1.
ALPG controls consumption of phosphate monoester.
ALPG controls production of alcohol.